MNXR102057: Nucleoside triphosphate tripolyhydrolase

Reaction: H(+) (MNXM1) + triphosphate (MNXM332) + 2'-deoxyguanosine (MNXM647) = dGTP (MNXM344) + H2O (WATER)
Mass and charge balanced.
Compounds:
- H(+) (MNXM1; mnx:PROTON), H, charge 1, SMILES [H+]
- triphosphate (MNXM332; chebi:18036), O10P3, charge -5, SMILES O=P([O-])([O-])OP(=O)([O-])OP(=O)([O-])[O-]
- 2'-deoxyguanosine (MNXM647; chebi:17172), C10H13N5O4, charge 0, SMILES NC1=NC2=C(N=CN2[C@H]2C[C@H](O)[C@@H](CO)O2)C(=O)N1
- dGTP (MNXM344; chebi:61429), C10H12N5O13P3, charge -4, SMILES NC1=NC2=C(N=CN2[C@H]2C[C@H](O)[C@@H](COP(=O)([O-])OP(=O)([O-])OP(=O)([O-])[O-])O2)C(=O)N1
- H2O (WATER; mnx:WATER), H2O, charge 0, SMILES [H]O[H]
EC numbers: 3.1.5.1 (dGTPase)

The same reaction in each source database:
- BiGG NTPTP1 (Nucleoside triphosphate tripolyhydrolase): Deoxyguanosine + Inorganic triphosphate = DGTP C10H12N5O13P3 + H2O H2O
- KEGG R01856 (dGTP triphosphohydrolase): dGTP + H2O <=> Deoxyguanosine + Triphosphate
- MetaCyc DGTPTRIPHYDRO-RXN: dGTP + H2O => 2'-deoxyguanosine + triphosphate
- Rhea 15193: dGTP + H2O = 2'-deoxyguanosine + triphosphate + H(+)
- SABIO-RK 232: H2O + dGTP = Triphosphate + Deoxyguanosine
- ModelSEED rxn01352 (dGTP triphosphohydrolase; Nucleoside triphosphate tripolyhydrolase; R01856; dGTPase; deoxy-GTPase; deoxyguanosine 5-triphosphate triphosphohydrolase; deoxyguanosine triphosphatase; deoxyguanosine triphosphate triphosphohydrolase; deoxyguanosinetriphosphate triphosphohydrolase): H2O + dGTP = H+ + Deoxyguanosine + Triphosphate
- VMH NTPTP1: Water + dGTP => triphosphate(5-) + Deoxyguanosine
